High-affinity choline transport protein (betT, b0314, UniProt P0ABC9)

Organism: Escherichia coli K-12 MG1655
Location: Cell inner membrane; Multi-pass membrane protein
General function: Involved in transporter activity
Specific function: High-affinity uptake of choline driven by a proton- motive force

Metabolites
Choline; Hydrogen ion

Gene Ontology
Component: cell part; membrane
Function: transporter activity
Process: establishment of localization; transport

References
PMID 9278503, PMID 15919996, PMID 16738553, PMID 1956285